Ligand: alpha-Linolenic acid
Organism: Homo sapiens

Receptors in cell-cell communication lists:
1. FFAR1 (Free fatty acid receptor 1): listed by MEBOCOST, MetaLinksDB; metabolite receptor; metabolite activation; metabolite binding; score 346
2. FFAR4 (Free fatty acid receptor 4): listed by MEBOCOST, MetaLinksDB; metabolite receptor; metabolite activation; metabolite binding; score 985
3. ABCA1 (Phospholipid-transporting ATPase ABCA1): listed by MetaLinksDB; metabolite activation; score 908
4. ABCB4 (Phosphatidylcholine translocator ABCB4): listed by MetaLinksDB; metabolite activation; score 910
5. PPARG (Peroxisome proliferator-activated receptor gamma): listed by MetaLinksDB; metabolite activation; score 933
6. RXRA (Retinoic acid receptor RXR-alpha): listed by MetaLinksDB; metabolite binding; score 900
7. SLC27A1 (Long-chain fatty acid transport protein 1): listed by MetaLinksDB; metabolite activation; score 908
8. SLC27A5 (Long-chain fatty acid transport protein 5): listed by MEBOCOST; metabolite transporter
9. TNFRSF21 (Tumor necrosis factor receptor superfamily member 21): listed by MetaLinksDB; metabolite activation; score 900